Sirolimus (part 2 of 2)
Rattus norvegicus, Comparative Toxicogenomics Database, MeSH D020123

- Sirolimus inhibits the reaction [Cadmium Chloride results in increased phosphorylation of RPS6KB1 protein] (PMID 18021293)
- Sirolimus inhibits the reaction [Cadmium results in increased phosphorylation of RPS6KB1 protein] (PMID 21933187)
- Sirolimus inhibits the reaction [chromium hexavalent ion results in increased phosphorylation of RPS6KB1 protein] (PMID 30236763)
- Sirolimus inhibits the reaction [Phenylephrine results in increased activity of RPS6KB1 protein] (PMID 12411397)
- Sirolimus inhibits the reaction [Resveratrol inhibits the reaction [TSC2 protein results in decreased phosphorylation of RPS6KB1 protein]] (PMID 24304514)
- Sirolimus inhibits the reaction [Roxarsone results in increased expression of and results in increased phosphorylation of RPS6KB1 protein] (PMID 35985552)
- Sirolimus inhibits the reaction [Sertraline results in increased phosphorylation of and results in increased activity of RPS6KB1 protein] (PMID 17728140)
- Sirolimus inhibits the reaction [TNF protein results in increased phosphorylation of RPS6KB1 protein] (PMID 19810018)
- Sirolimus results in decreased phosphorylation of and results in decreased activity of RPS6KB1 protein (PMID 21357504)
- Sirolimus inhibits the reaction [1-Methyl-4-phenylpyridinium results in increased expression of RTN4 protein] (PMID 26648565)
- Sirolimus inhibits the reaction [1-Methyl-4-phenylpyridinium results in increased expression of RTN4R protein] (PMID 26648565)
- Sirolimus inhibits the reaction [chromium hexavalent ion results in increased expression of SEMA3A protein] (PMID 30236763)
- Sirolimus inhibits the reaction [Glucose results in decreased expression of SIRT1 protein] (PMID 22561310)
- SIRT1 protein results in increased susceptibility to Sirolimus (PMID 22561310)
- Sirolimus inhibits the reaction [SIRT4 protein inhibits the reaction [Doxorubicin results in decreased expression of SQSTM1 protein]] (PMID 35134463)
- Rosiglitazone inhibits the reaction [Sirolimus results in decreased expression of SLC12A1 protein] (PMID 19656910)
- Sirolimus inhibits the reaction [Paraquat results in increased expression of SNAI1 mRNA] (PMID 28624451)
- Sirolimus inhibits the reaction [Paraquat results in increased expression of SNAI1 protein] (PMID 28624451)
- Sirolimus promotes the reaction [Dibutyl Phthalate results in increased expression of SNAI1 mRNA] (PMID 30053495)
- [Sirolimus co-treated with cadmium acetate] results in decreased expression of SQSTM1 mRNA (PMID 29870746)
- Sirolimus inhibits the reaction [Epirubicin results in increased expression of SQSTM1 protein] (PMID 29505745)
- Sirolimus inhibits the reaction [manganese chloride results in increased expression of SQSTM1 protein] (PMID 29222055)
- Sirolimus inhibits the reaction [N-(1,3-dimethylbutyl)-N'-phenyl-p-phenylenediamine quinone results in increased expression of SQSTM1 protein] (PMID 38604309)
- Sirolimus inhibits the reaction [Particulate Matter results in increased expression of SQSTM1 protein] (PMID 38237716)
- Sirolimus promotes the reaction [2,4,4'-trichlorobiphenyl results in increased expression of SQSTM1 protein] (PMID 29518472)
- Sirolimus promotes the reaction [2,5,2',5'-tetrachlorobiphenyl results in increased expression of SQSTM1 protein] (PMID 29518472)
- Sirolimus promotes the reaction [Corticosterone results in decreased expression of SQSTM1 protein] (PMID 38759937)
- Sirolimus promotes the reaction [N-(1,3-benzodioxol-5-ylmethyl)-2,6-dichlorobenzamide inhibits the reaction [Glucose results in increased expression of SQSTM1 protein]] (PMID 29128638)
- Sirolimus inhibits the reaction [1-Methyl-4-phenylpyridinium results in increased expression of STAT3 protein] (PMID 26648565)
- Sirolimus inhibits the reaction [Carbon Tetrachloride results in increased expression of TGFB1 mRNA] (PMID 10535884)
- Sirolimus inhibits the reaction [Dibutyl Phthalate results in increased expression of TGFB1 protein] (PMID 30453174)
- Sirolimus inhibits the reaction [Doxorubicin results in increased expression of TGFB1 protein] (PMID 17550925)
- Sirolimus inhibits the reaction [Silicon Dioxide results in increased expression of TGFB1 protein] (PMID 33720480)
- Sirolimus inhibits the reaction [Thioacetamide results in increased expression of TGFB1 mRNA] (PMID 17050028)
- Sirolimus inhibits the reaction [Hydrogen Peroxide results in increased secretion of TNF protein] (PMID 31332898)
- Sirolimus inhibits the reaction [Isoproterenol results in increased expression of TNF mRNA] (PMID 25045214)
- Sirolimus inhibits the reaction [Isoproterenol results in increased expression of TNF protein] (PMID 25045214)
- Sirolimus inhibits the reaction [Silicon Dioxide results in increased expression of TNF protein] (PMID 33720480)
- Sirolimus inhibits the reaction [[Zearalenone co-treated with Lipopolysaccharides] results in increased expression of TNF protein] (PMID 31586597)
- TNF protein inhibits the reaction [Sirolimus inhibits the reaction [Isoproterenol results in increased expression of TNF mRNA]] (PMID 25045214, 25045214)
- TNF protein inhibits the reaction [Sirolimus inhibits the reaction [Isoproterenol results in increased expression of TNF protein]] (PMID 25045214)
- Rosiglitazone inhibits the reaction [Sirolimus results in increased expression of TRPM6 protein] (PMID 19656910)
- Sirolimus affects the reaction [N-(1,3-benzodioxol-5-ylmethyl)-2,6-dichlorobenzamide affects the reaction [Glucose affects the phosphorylation of ULK1 protein]] (PMID 29128638)
- Sirolimus promotes the reaction [2,4,4'-trichlorobiphenyl results in increased expression of ULK1 protein] (PMID 29518472)
- Sirolimus promotes the reaction [2,5,2',5'-tetrachlorobiphenyl results in increased expression of ULK1 protein] (PMID 29518472)
- [Sirolimus co-treated with Hydrogen Peroxide] results in increased expression of VEGFA mRNA (PMID 31332898)
- Sirolimus inhibits the reaction [Paraquat results in increased expression of VIM mRNA] (PMID 28624451)
- Sirolimus inhibits the reaction [Paraquat results in increased expression of VIM protein] (PMID 28624451)

Effects on cell and tissue processes:
- 3-methyladenine inhibits the reaction [Sirolimus inhibits the reaction [Cholesterol results in increased apoptotic process]], in Aorta, Muscle, Smooth, Vascular, Cells, Cultured (PMID 20484746)
- 3-methyladenine inhibits the reaction [Sirolimus inhibits the reaction [lactacystin results in increased apoptotic process]], in PC12 Cells (PMID 18640276)
- [Sirolimus co-treated with Resveratrol] results in increased apoptotic process, in Uterus, Cell Line, Tumor (PMID 24304514)
- Sirolimus inhibits the reaction [cadmium acetate results in increased apoptotic process], in Kidney, Epithelial Cells, Cell Line (PMID 29870746)
- Sirolimus inhibits the reaction [Cadmium results in increased apoptotic process], in Adrenal Medulla, Cell Line, Tumor (PMID 23880342)
- Sirolimus inhibits the reaction [Cholesterol results in increased apoptotic process], in Aorta, Muscle, Smooth, Vascular, Cells, Cultured (PMID 20484746)
- Sirolimus inhibits the reaction [epoxomicin results in increased apoptotic process], in PC12 Cells (PMID 19429084)
- Sirolimus inhibits the reaction [GHRL protein inhibits the reaction [Rotenone results in increased apoptotic process]], in Retina, Ganglia, Cell Line (PMID 29174113)
- Sirolimus inhibits the reaction [lactacystin results in increased apoptotic process], in PC12 Cells (PMID 18640276)
- Sirolimus inhibits the reaction [morroniside inhibits the reaction [Hydrogen Peroxide results in increased apoptotic process]], in Granulosa Cells, Cells, Cultured (PMID 32954801)
- Sirolimus inhibits the reaction [SIRT4 protein inhibits the reaction [Doxorubicin results in increased apoptotic process]], in Myocardium, Myocytes, Cardiac, Cell Line (PMID 35134463)
- Sirolimus inhibits the reaction [Zearalenone results in increased apoptotic process], in Leydig Cells (PMID 24530352)
- Sirolimus promotes the reaction [N-(1,3-benzodioxol-5-ylmethyl)-2,6-dichlorobenzamide inhibits the reaction [Glucose results in increased apoptotic process]], in Heart, Myoblasts, Cell Line (PMID 29128638)
- Sirolimus results in decreased apoptotic process, in PC12 Cells (PMID 19429084)
- Sirolimus results in decreased apoptotic process, in Carotid Arteries, Muscle, Smooth, Vascular (PMID 20031680)
- Sirolimus results in increased apoptotic process, in Insulin-Secreting Cells, Cells, Cultured (PMID 14578291)
- Sirolimus results in increased apoptotic process, in Glucagon-Secreting Cells, Cells, Cultured (PMID 14578291)
- Sirolimus results in increased apoptotic process, in Kidney Tubules, Epithelial Cells (PMID 11553517, 33186601)
- [Swainsonine co-treated with Sirolimus] results in increased apoptotic process, in Kidney Tubules, Epithelial Cells (PMID 33186601)
- TSC2 protein inhibits the reaction [[Sirolimus co-treated with Resveratrol] results in increased apoptotic process], in Uterus, Cell Line, Tumor (PMID 24304514)
- [Hydrogen Peroxide co-treated with Sirolimus] results in increased autophagosome assembly, in Vibrissae, Dermis, Cells, Cultured (PMID 31332898)
- Sirolimus promotes the reaction [N-(1,3-benzodioxol-5-ylmethyl)-2,6-dichlorobenzamide inhibits the reaction [Glucose results in decreased autophagosome assembly]], in Heart, Myoblasts, Cell Line (PMID 29128638)
- Sirolimus promotes the reaction [N-Methyl-3,4-methylenedioxyamphetamine results in increased autophagosome assembly], in Serotonergic Neurons, Cells, Cultured (PMID 26610922)
- 3-methyladenine inhibits the reaction [Sirolimus results in increased autophagy], in Bone Marrow, Mesenchymal Stem Cells (PMID 26676567)
- Chloroquine inhibits the reaction [Sirolimus results in increased autophagy], in Bone Marrow, Mesenchymal Stem Cells (PMID 26676567)
- Sirolimus results in increased autophagy, in PC12 Cells (PMID 18640276)
- Sirolimus results in increased autophagy, in Bone Marrow, Mesenchymal Stem Cells (PMID 26676567)
- [[Sirolimus results in increased autophagy] which results in decreased mitotic S phase] which results in increased neuron differentiation, in Bone Marrow, Mesenchymal Stem Cells (PMID 26676567)
- [Sirolimus results in increased autophagy] which results in increased negative regulation of cell population proliferation, in Bone Marrow, Mesenchymal Stem Cells (PMID 26676567)
- Sirolimus inhibits the reaction [BTC protein results in increased cell cycle], in Insulin-Secreting Cells, Cell Line (PMID 19105244)
- Sirolimus inhibits the reaction [IGF1 protein results in increased cell cycle], in Insulin-Secreting Cells, Cell Line (PMID 19105244)
- Sirolimus results in decreased cell cycle, in Aorta, Muscle, Smooth, Vascular, Cells, Cultured (PMID 7532117)
- Sirolimus inhibits the reaction [manganese chloride results in increased cell death], in PC12 Cells (PMID 29222055)
- Sirolimus promotes the reaction [N-Methyl-3,4-methylenedioxyamphetamine results in increased cell death], in Serotonergic Neurons, Cells, Cultured (PMID 26610922)
- Sirolimus inhibits the reaction [GHRL protein inhibits the reaction [Rotenone results in decreased cell growth]], in Retina, Ganglia, Cell Line (PMID 29174113)
- [Resveratrol co-treated with Sirolimus] results in decreased cell migration, in Uterus, Cell Line, Tumor (PMID 24304514)
- 3-methyladenine inhibits the reaction [Sirolimus results in decreased cell population proliferation], in Aorta, Endothelial Cells, Cells, Cultured (PMID 19815708)
- Sirolimus inhibits the reaction [BTC protein results in increased cell population proliferation], in Insulin-Secreting Cells, Cell Line (PMID 19105244)
- Sirolimus inhibits the reaction [Cadmium results in decreased cell population proliferation], in Cerebral Cortex, Neurons (PMID 25955216)
- Sirolimus inhibits the reaction [Cadmium results in decreased cell population proliferation], in Adrenal Medulla, Cell Line, Tumor (PMID 23880342)
- Sirolimus inhibits the reaction [Colforsin results in increased cell population proliferation], in Chromaffin Cells, Cells, Cultured (PMID 10025577)
- Sirolimus inhibits the reaction [decamethrin results in decreased cell population proliferation], in PC12 Cells (PMID 26588882)
- Sirolimus inhibits the reaction [FGF7 protein results in increased cell population proliferation], in Respiratory Mucosa, Epithelial Cells (PMID 14742297)
- Sirolimus inhibits the reaction [IGF1 protein results in increased cell population proliferation], in Insulin-Secreting Cells, Cell Line (PMID 19105244)
- Sirolimus inhibits the reaction [NGF protein results in increased cell population proliferation], in Chromaffin Cells, Cells, Cultured (PMID 10025577)
- Sirolimus inhibits the reaction [[PDGFB protein binds to PDGFB protein] which results in increased cell population proliferation], in Hepatic Stellate Cells (PMID 10535884)
- Sirolimus promotes the reaction [N-(1,3-benzodioxol-5-ylmethyl)-2,6-dichlorobenzamide inhibits the reaction [Glucose results in decreased cell population proliferation]], in Heart, Myoblasts, Cell Line (PMID 29128638)
- Sirolimus results in decreased cell population proliferation, in Aorta, Endothelial Cells, Cells, Cultured (PMID 19815708)
- Sirolimus results in decreased cell population proliferation, in Aorta, Muscle, Smooth, Vascular, Cells, Cultured (PMID 7532117)
- Tacrolimus inhibits the reaction [Sirolimus inhibits the reaction [NGF protein results in increased cell population proliferation]], in Chromaffin Cells, Cells, Cultured (PMID 10025577)
- Sirolimus inhibits the reaction [morroniside inhibits the reaction [Hydrogen Peroxide results in decreased cellular metabolic process]], in Granulosa Cells, Cells, Cultured (PMID 32954801)
- Sirolimus inhibits the reaction [Chlorpyrifos results in increased cellular response to DNA damage stimulus], in Fetus, Mesencephalon, Dopaminergic Neurons, Cell Line, Transformed (PMID 29859868)
- Sirolimus results in decreased cellular response to unfolded protein, in Aorta, Muscle, Smooth, Vascular, Cells, Cultured (PMID 20484746)
- Sirolimus inhibits the reaction [Paraquat results in increased collagen biosynthetic process], in Lung (PMID 28624451)
- Sirolimus inhibits the reaction [chromium hexavalent ion results in increased creatine biosynthetic process], in Serum (PMID 30236763)
- Sirolimus inhibits the reaction [2,2',3,5',6-pentachlorobiphenyl results in increased dendrite arborization], in Hippocampus, Neurons, Cells, Cultured (PMID 30132043)
- Sirolimus inhibits the reaction [morroniside inhibits the reaction [[Hydrogen Peroxide results in increased detection of oxidative stress] which results in increased abundance of Reactive Oxygen Species]], in Granulosa Cells, Cells, Cultured (PMID 32954801)
- Sirolimus inhibits the reaction [Glucose results in increased glucose import across plasma membrane], in Mesangial Cells, Cells, Cultured (PMID 22561310)
- Sirolimus inhibits the reaction [chromium hexavalent ion results in decreased glutathione biosynthetic process], in Kidney (PMID 30236763)
- Sirolimus inhibits the reaction [manganese chloride results in decreased glutathione biosynthetic process], in PC12 Cells (PMID 29222055)
- Sirolimus results in decreased glycolytic process, in Brain (PMID 15339861)
- Sirolimus inhibits the reaction [chromium hexavalent ion results in increased lipid catabolic process], in Kidney (PMID 30236763)
- Sirolimus results in decreased mitotic S phase, in Bone Marrow, Mesenchymal Stem Cells (PMID 26676567)
- Sirolimus inhibits the reaction [Glucose affects NAD metabolic process], in Mesangial Cells, Cells, Cultured (PMID 22561310)
- Sirolimus inhibits the reaction [[Glucose affects NAD metabolic process] which results in decreased oxidation of NAD], in Mesangial Cells, Cells, Cultured (PMID 22561310)
- Sirolimus inhibits the reaction [AGT protein modified form results in increased negative regulation of autophagosome assembly], in Myocytes, Cardiac (PMID 35218467)
- Sirolimus inhibits the reaction [AGT protein modified form results in increased negative regulation of autophagosome maturation], in Myocytes, Cardiac (PMID 35218467)
- Sirolimus inhibits the reaction [N-(1,3-dimethylbutyl)-N'-phenyl-p-phenylenediamine quinone results in increased negative regulation of autophagosome maturation], in Embryo, Mammalian, Myocytes, Cardiac, Cell Line, Lysosomes (PMID 38604309)
- Sirolimus promotes the reaction [2,4,4'-trichlorobiphenyl results in increased negative regulation of autophagosome maturation], in Hepatocytes, Cell Line (PMID 29518472)
- Sirolimus promotes the reaction [[2,4,4'-trichlorobiphenyl results in increased negative regulation of autophagosome maturation] which results in decreased degradation of SQSTM1 protein], in Hepatocytes, Cell Line (PMID 29518472)
- Sirolimus inhibits the reaction [saikosaponin D results in increased negative regulation of autophagy], in Pancreas, Pancreatic Stellate Cells, Cells, Cultured (PMID 30611790)
- Sirolimus inhibits the reaction [T-2 Toxin results in increased negative regulation of cell population proliferation], in Myocytes, Cardiac, Cells, Cultured (PMID 30629952)
- Sirolimus promotes the reaction [2,4,4'-trichlorobiphenyl results in increased negative regulation of cell population proliferation], in Hepatocytes, Cell Line (PMID 29518472)
- Sirolimus promotes the reaction [2,5,2',5'-tetrachlorobiphenyl results in increased negative regulation of cell population proliferation], in Hepatocytes, Cell Line (PMID 29518472)
- Sirolimus inhibits the reaction [decamethrin results in increased neuron projection extension], in Cerebral Cortex, Neurons, Cells, Cultured (PMID 28943602)
- Sirolimus inhibits the reaction [Roxarsone results in increased positive regulation of angiogenesis], in Endothelium, Vascular (PMID 35985552)
- Sirolimus inhibits the reaction [1-Methyl-4-phenylpyridinium results in increased positive regulation of apoptotic process], in PC12 Cells (PMID 26648565)
- Sirolimus inhibits the reaction [T-2 Toxin results in increased positive regulation of apoptotic process], in Myocytes, Cardiac, Cells, Cultured (PMID 30629952)
- Sirolimus promotes the reaction [2,4,4'-trichlorobiphenyl results in increased positive regulation of apoptotic process], in Hepatocytes, Cell Line (PMID 29518472)
- Sirolimus promotes the reaction [2,5,2',5'-tetrachlorobiphenyl results in increased positive regulation of apoptotic process], in Hepatocytes, Cell Line (PMID 29518472)
- [Sirolimus results in increased activity of PPP2CA protein] inhibits the reaction [Cadmium Chloride results in increased positive regulation of apoptotic process], in PC12 Cells (PMID 26046303)
- Sirolimus results in increased positive regulation of apoptotic process, in Bone Marrow, Mesenchymal Stem Cells (PMID 26676567)
- Sirolimus inhibits the reaction [Isoproterenol results in decreased positive regulation of ATP biosynthetic process], in Myocytes, Cardiac (PMID 25045214)
- TNF protein inhibits the reaction [Sirolimus inhibits the reaction [Isoproterenol results in decreased positive regulation of ATP biosynthetic process]], in Myocytes, Cardiac, Cells, Cultured (PMID 25045214)
- Sirolimus inhibits the reaction [N-(1,3-dimethylbutyl)-N'-phenyl-p-phenylenediamine quinone results in increased positive regulation of autophagosome assembly], in Embryo, Mammalian, Myocytes, Cardiac, Cell Line, Autophagosomes (PMID 38604309)
- Sirolimus promotes the reaction [2,4,4'-trichlorobiphenyl results in increased positive regulation of autophagosome assembly], in Hepatocytes, Cell Line (PMID 29518472)
- Sirolimus promotes the reaction [2,5,2',5'-tetrachlorobiphenyl results in increased positive regulation of autophagosome assembly], in Hepatocytes, Cell Line (PMID 29518472)
- Sirolimus promotes the reaction [Particulate Matter results in increased positive regulation of autophagosome assembly], in Hippocampus (PMID 38237716)
- Sirolimus promotes the reaction [Zearalenone results in increased positive regulation of autophagosome assembly], in Insulin-Secreting Cells, Cell Line, Tumor (PMID 31586597)
- Sirolimus results in increased positive regulation of autophagosome assembly, in Trachea, Epithelial Cells (PMID 32951350)
- Sirolimus promotes the reaction [Particulate Matter results in increased positive regulation of autophagy], in Hippocampus (PMID 38237716)
- Sirolimus promotes the reaction [T-2 Toxin results in increased positive regulation of autophagy], in Myocytes, Cardiac, Cells, Cultured (PMID 30629952)
- Sirolimus results in increased positive regulation of autophagy, in Myocytes, Cardiac, Cells, Cultured (PMID 30629952)
- Sirolimus results in increased positive regulation of autophagy, in Pancreas, Pancreatic Stellate Cells, Cells, Cultured (PMID 30611790)
- Sirolimus inhibits the reaction [[aminochrome 1 co-treated with Dicumarol] results in increased positive regulation of cell death], in Substantia Nigra, Cell Line (PMID 21427056)
- Sirolimus inhibits the reaction [aminochrome 1 results in increased positive regulation of cell death], in Substantia Nigra, Cell Line (PMID 21427056)
- Sirolimus inhibits the reaction [[Zearalenone co-treated with Lipopolysaccharides] results in increased positive regulation of cell death], in Insulin-Secreting Cells, Cell Line, Tumor (PMID 31586597)
- Niacinamide inhibits the reaction [Sirolimus inhibits the reaction [Glucose results in decreased positive regulation of cell population proliferation]], in Mesangial Cells, Cells, Cultured (PMID 22561310)
- Sirolimus inhibits the reaction [1-Methyl-4-phenylpyridinium results in decreased positive regulation of cell population proliferation], in PC12 Cells (PMID 26648565)
- Sirolimus inhibits the reaction [Glucose results in decreased positive regulation of cell population proliferation], in Mesangial Cells, Cells, Cultured (PMID 22561310)
- Sirolimus inhibits the reaction [Roxarsone results in increased positive regulation of cell population proliferation], in Endothelium, Vascular (PMID 35985552)
- Sirolimus results in increased positive regulation of cell population proliferation, in Mesangial Cells, Cells, Cultured (PMID 22561310)
- SIRT1 protein promotes the reaction [Sirolimus inhibits the reaction [Glucose results in decreased positive regulation of cell population proliferation]], in Mesangial Cells, Cells, Cultured (PMID 22561310)
- Sirolimus inhibits the reaction [Isoproterenol results in increased positive regulation of cell size], in Myocytes, Cardiac (PMID 25045214)
- TNF protein inhibits the reaction [Sirolimus inhibits the reaction [Isoproterenol results in increased positive regulation of cell size]], in Myocytes, Cardiac, Cells, Cultured (PMID 25045214)
- Sirolimus inhibits the reaction [Isoproterenol results in decreased positive regulation of cellular respiration], in Heart (PMID 25045214)
- Niacinamide inhibits the reaction [Sirolimus inhibits the reaction [Glucose results in increased positive regulation of cellular senescence]], in Mesangial Cells, Cells, Cultured (PMID 22561310)
- Sirolimus inhibits the reaction [Glucose results in increased positive regulation of cellular senescence], in Mesangial Cells, Cells, Cultured (PMID 22561310)
- Sirolimus inhibits the reaction [N-(1,3-dimethylbutyl)-N'-phenyl-p-phenylenediamine quinone results in increased positive regulation of cellular senescence], in Embryo, Mammalian, Myocytes, Cardiac, Cell Line (PMID 38604309)
- Sirolimus results in decreased positive regulation of cellular senescence, in Mesangial Cells, Cells, Cultured (PMID 22561310)
- SIRT1 protein promotes the reaction [Sirolimus inhibits the reaction [Glucose results in increased positive regulation of cellular senescence]], in Mesangial Cells, Cells, Cultured (PMID 22561310)
- Sirolimus inhibits the reaction [Palmitic Acid results in increased positive regulation of cytolysis], in Myocytes, Cardiac, Cells, Cultured (PMID 32278738)
- NFE2L2 protein promotes the reaction [Sirolimus inhibits the reaction [Paraquat results in increased positive regulation of epithelial to mesenchymal transition]], in Lung (PMID 28624451)
- Sirolimus inhibits the reaction [Paraquat results in increased positive regulation of epithelial to mesenchymal transition], in Lung (PMID 28624451)
- Sirolimus inhibits the reaction [[Zearalenone co-treated with Lipopolysaccharides] results in increased positive regulation of inflammatory response], in Insulin-Secreting Cells, Cell Line, Tumor (PMID 31586597)
- Sirolimus inhibits the reaction [Isoproterenol results in decreased positive regulation of mitochondrial membrane potential], in Myocytes, Cardiac, Cells, Cultured (PMID 25045214)
- TNF protein inhibits the reaction [Sirolimus inhibits the reaction [Isoproterenol results in decreased positive regulation of mitochondrial membrane potential]], in Myocytes, Cardiac, Cells, Cultured (PMID 25045214)
- Niacinamide inhibits the reaction [Sirolimus inhibits the reaction [Glucose results in decreased positive regulation of mitotic cell cycle]], in Mesangial Cells, Cells, Cultured (PMID 22561310)
- Sirolimus inhibits the reaction [Glucose results in decreased positive regulation of mitotic cell cycle], in Mesangial Cells, Cells, Cultured (PMID 22561310)
- Sirolimus results in increased positive regulation of mitotic cell cycle, in Mesangial Cells, Cells, Cultured (PMID 22561310)
- SIRT1 protein promotes the reaction [Sirolimus inhibits the reaction [Glucose results in decreased positive regulation of mitotic cell cycle]], in Mesangial Cells, Cells, Cultured (PMID 22561310)
- Sirolimus inhibits the reaction [Cadmium Chloride results in increased positive regulation of neuron apoptotic process], in PC12 Cells (PMID 26046303)
- Sirolimus promotes the reaction [PTEN protein inhibits the reaction [Cadmium Chloride results in increased positive regulation of neuron apoptotic process]], in PC12 Cells (PMID 26046303)
- Sirolimus inhibits the reaction [Isoproterenol results in increased positive regulation of NIK/NF-kappaB signaling], in Myocytes, Cardiac (PMID 25045214)
- Sirolimus inhibits the reaction [phosphoramide mustard results in decreased positive regulation of ovarian follicle development], in Ovary (PMID 27888070)
- Sirolimus results in decreased positive regulation of ovarian follicle development, in Ovary (PMID 27888070)
- Sirolimus inhibits the reaction [Zearalenone results in increased positive regulation of protein import into nucleus], in Insulin-Secreting Cells, Cell Line, Tumor (PMID 31586597)
- Sirolimus inhibits the reaction [[Zearalenone results in increased positive regulation of protein import into nucleus] which affects the localization of RELA protein], in Insulin-Secreting Cells, Cell Line, Tumor (PMID 31586597)
- Sirolimus inhibits the reaction [1,3-dichloro-2-propanol results in increased positive regulation of reactive oxygen species biosynthetic process], in Kidney, Cell Line (PMID 36000575)
- Sirolimus promotes the reaction [2,4,4'-trichlorobiphenyl results in increased positive regulation of reactive oxygen species biosynthetic process], in Hepatocytes, Cell Line (PMID 29518472)
- Sirolimus promotes the reaction [2,5,2',5'-tetrachlorobiphenyl results in increased positive regulation of reactive oxygen species biosynthetic process], in Hepatocytes, Cell Line (PMID 29518472)
- Sirolimus inhibits the reaction [2,4,4'-trichlorobiphenyl results in increased positive regulation of superoxide dismutase activity], in Hepatocytes, Cell Line (PMID 29518472)
- Sirolimus inhibits the reaction [2,5,2',5'-tetrachlorobiphenyl results in increased positive regulation of superoxide dismutase activity], in Hepatocytes, Cell Line (PMID 29518472)
- [Sirolimus co-treated with Swainsonine] results in increased protein lipidation, in Kidney Tubules, Epithelial Cells (PMID 33186601)
- Sirolimus inhibits the reaction [OTUD7B protein inhibits the reaction [Doxorubicin results in increased protein lipidation]], in Myocytes, Cardiac, Cells, Cultured (PMID 36639017)
- Sirolimus results in increased protein lipidation, in Kidney Tubules, Epithelial Cells (PMID 33186601)
- Sirolimus promotes the reaction [T-2 Toxin results in increased protein lipidation involved in autophagosome assembly], in Myocytes, Cardiac, Cells, Cultured (PMID 30629952)
- Sirolimus results in increased protein lipidation involved in autophagosome assembly, in Myocytes, Cardiac, Cells, Cultured (PMID 30629952)
- Sirolimus results in increased protein ubiquitination, in Myocardium (PMID 21357504)
- Sirolimus inhibits the reaction [manganese chloride results in increased reactive oxygen species biosynthetic process], in PC12 Cells (PMID 29222055)
- Sirolimus inhibits the reaction [Resveratrol affects regulation of cell size], in Pancreas, Cell Line, Tumor (PMID 28108221)
- Sirolimus inhibits the reaction [Resveratrol promotes the reaction [SIRT1 protein affects regulation of cell size]], in Pancreas, Cell Line, Tumor (PMID 28108221)
- Sirolimus inhibits the reaction [[Rotenone co-treated with Particulate Matter] affects regulation of mitochondrial membrane potential], in PC12 Cells, Mitochondria (PMID 33823232)
- Sirolimus promotes the reaction [N-(1,3-benzodioxol-5-ylmethyl)-2,6-dichlorobenzamide inhibits the reaction [Glucose affects regulation of mitochondrial membrane potential]], in Heart, Myoblasts, Cell Line (PMID 29128638)
- Sirolimus promotes the reaction [Cyclosporine results in increased response to oxidative stress], in Brain (PMID 15339861)
- Sirolimus inhibits the reaction [morroniside inhibits the reaction [Hydrogen Peroxide results in decreased superoxide dismutase activity]], in Granulosa Cells, Cells, Cultured (PMID 32954801)
